Kinetic measurements of one enzymatic reaction
Thermocrispum sp.: phospholipase D (EC 3.1.4.4), A0A0U4VTN7. Source: Molecular cloning, heterologous expression, and enzymatic characterization of lysoplasmalogen-specific phospholipase D from Thermocrispum sp (PMID 27833852).
  - forward direction; rate law Michaelis-Menten; recombinant; 50 °C; kcat 70.6 s^-1, kcat/Km(1-(1Z-Octadecenyl)-sn-glycero-3-phosphocholine) 5.345e+06 M^-1 s^-1, Vmax 0.00205 mol s^-1 g^-1, Km(1-(1Z-Octadecenyl)-sn-glycero-3-phosphocholine) 1.32e-05 M, concentration(unknown compound) 1.48e-08 M
  - forward direction

Reaction: H2O + 1-(1Z-Octadecenyl)-sn-glycero-3-phosphocholine <-> Choline + 1-(1Z-Octadecenyl)-glycero-3-phosphate (SABIO-RK)